MNXR176464: quercetin 3'-O-methyltransferase

Reaction: S-adenosyl-L-homocysteine (MNXM1102167) + 3'-methoxyflavone (MNXM14458) = S-adenosyl-L-methionine (MNXM1363767) + a 3'-hydroxyflavone (MNXM728438)
Not balanced or not checked.
Compounds:
- S-adenosyl-L-homocysteine (MNXM1102167; chebi:57856), C14H20N6O5S, charge 0, SMILES NC1=NC=NC2=C1N=CN2[C@@H]1O[C@H](CSCC[C@H]([NH3+])C(=O)[O-])[C@@H](O)[C@H]1O
- 3'-methoxyflavone (MNXM14458; chebi:63327), C16H12O3, charge 0, SMILES COC1=CC(C2=CC(=O)C3=CC=CC=C3O2)=CC=C1
- S-adenosyl-L-methionine (MNXM1363767; chebi:59789), C15H23N6O5S, charge 1, SMILES C[S+](CC[C@H]([NH3+])C(=O)[O-])C[C@H]1O[C@@H](N2C=NC3=C2N=CN=C3N)[C@H](O)[C@@H]1O
- a 3'-hydroxyflavone (MNXM728438; chebi:27741), C15HO3*9, charge 0, SMILES [*]C1=C([*])C(O)=C([*])C(C2=C([*])C(=O)C3=C(O2)C([*])=C([*])C([*])=C3[*])=C1[*]
EC numbers: 2.1.1.42 (flavone 3'-O-methyltransferase)

The same reaction in each source database:
- ModelSEED rxn23047 (quercetin 3'-O-methyltransferase; RXN-12617.c; S-adenosyl-L-methionine:3'-hydroxyflavone 3'-O-methyltransferase; S-adenosylmethionine:flavone/flavonol 3'-O-methyltransferase; flavone 3'-O-methyltransferase; luteolin 3'-O-methyltransferase; luteolin methyltransferase; o-dihydric phenol meta-O-methyltransferase; o-dihydric phenol methyltransferase; o-diphenol m-O-methyltransferase): S-Adenosyl-L-methionine + 3prime-Hydroxy-Flavones = S-Adenosyl-homocysteine + 3prime-Methoxy-Flavones
